Tobacco Smoke Pollution (part 8 of 9)
Homo sapiens, Comparative Toxicogenomics Database, MeSH D014028

- [Tobacco Smoke Pollution results in increased abundance of 2-naphthol] which affects DNA methylation on cytosine within a CG sequence, in Blood, Leukocytes (PMID 26756918)
- [Tobacco Smoke Pollution results in increased abundance of Cotinine] which affects DNA methylation on cytosine within a CG sequence, in Umbilical Cord, Fetal Blood, Blood Buffy Coat (PMID 34009014)
- Tobacco Smoke Pollution results in increased DNA methylation on cytosine within a CG sequence, in Urinary Bladder, Tumor Cells, Cultured (PMID 21660454)
- Tobacco Smoke Pollution results in increased DNA methylation on cytosine within a CG sequence, in Blood Cells (PMID 24964093)
- Tobacco Smoke Pollution results in increased DNA methylation on cytosine within a CG sequence, in T-Lymphocytes (PMID 23009259)
- Tobacco Smoke Pollution results in decreased endoplasmic reticulum cisternal network maintenance, in Bronchi, Epithelial Cells, Cell Line (PMID 30579903)
- Tobacco Smoke Pollution results in decreased epithelial cilium movement involved in extracellular fluid movement, in Bronchi, Epithelial Cells, Cells, Cultured (PMID 27865774, 33220401)
- Tobacco Smoke Pollution results in decreased epithelial structure maintenance, in Mouth Mucosa (PMID 29505817)
- Tobacco Smoke Pollution results in decreased epithelial structure maintenance, in Gingiva, Mucous Membrane (PMID 29505817)
- Tobacco Smoke Pollution results in decreased epithelial structure maintenance, in Bronchioles, Epithelium (PMID 29501877)
- Tobacco Smoke Pollution results in decreased epithelial structure maintenance, in Nasal Cavity, Epithelium (PMID 29501877)
- Tobacco Smoke Pollution results in decreased epithelial structure maintenance, in A549 Cells, THP-1 Cells, Endothelial Cells (PMID 33220401)
- Tobacco Smoke Pollution results in decreased establishment of skin barrier, in Epidermis, Cells, Cultured (PMID 27480279)
- Tobacco Smoke Pollution results in decreased estrone secretion, in Blood (PMID 15811831)
- Tobacco Smoke Pollution affects feeding behavior, in Digestive System (PMID 25266401)
- Tobacco Smoke Pollution affects gene expression, in Blood (PMID 15687063, 19478969)
- Tobacco Smoke Pollution affects gene expression, in Lymphocytes (PMID 17450233)
- Tobacco Smoke Pollution affects gene expression, in Plasma (PMID 24849681)
- Tobacco Smoke Pollution results in increased glutathione catabolic process, in Epithelial Cells (PMID 27690198)
- sulforaphane inhibits the reaction [[Tobacco Smoke Pollution co-treated with Particulate Matter] results in increased glutathione metabolic process], in Bronchi, Epithelial Cells, Cell Line, Transformed (PMID 32387680)
- sulforaphane inhibits the reaction [[[Tobacco Smoke Pollution co-treated with Particulate Matter] results in increased glutathione metabolic process] which results in decreased abundance of Glutathione], in Bronchi, Epithelial Cells, Cell Line, Transformed (PMID 32387680)
- Tobacco Smoke Pollution affects glutathione metabolic process, in Lung, Cells, Cultured (PMID 30291989)
- Tobacco Smoke Pollution affects glutathione metabolic process, in Lung, Epithelial Cells, Cells, Cultured, Intracellular Space (PMID 33660061)
- [Tobacco Smoke Pollution affects glutathione metabolic process] which affects the abundance of Glutathione, in Lung, Epithelial Cells, Cells, Cultured, Intracellular Space (PMID 33660061)
- [Tobacco Smoke Pollution affects glutathione metabolic process] which affects the abundance of Glutathione Disulfide, in Lung, Epithelial Cells, Cells, Cultured, Intracellular Space (PMID 33660061)
- [Tobacco Smoke Pollution co-treated with Particulate Matter] results in increased glutathione metabolic process, in Bronchi, Epithelial Cells, Cell Line, Transformed (PMID 32387680)
- [[Tobacco Smoke Pollution co-treated with Particulate Matter] results in increased glutathione metabolic process] which results in decreased abundance of Glutathione, in Bronchi, Epithelial Cells, Cell Line, Transformed (PMID 32387680)
- Tobacco Smoke Pollution results in increased glutathione metabolic process, in Bronchi, Epithelial Cells, Cell Line (PMID 28065790)
- [Tobacco Smoke Pollution results in increased glutathione metabolic process] which results in increased oxidation of Glutathione, in Bronchi, Epithelial Cells, Cell Line (PMID 28065790)
- Tobacco Smoke Pollution analog results in decreased histone H3-K27 trimethylation, in Liver, Cell Line, Tumor (PMID 28357125)
- [Tobacco Smoke Pollution analog results in decreased histone H3-K27 trimethylation] which results in increased expression of CYP1A2 mRNA, in Liver, Cell Line, Tumor (PMID 28357125)
- Tobacco Smoke Pollution analog results in increased histone H3-K4 trimethylation, in Liver, Cell Line, Tumor (PMID 28357125)
- Tobacco Smoke Pollution analog results in increased histone H3-K4 trimethylation, in Lung, Cell Line, Tumor (PMID 28357125)
- Tobacco Smoke Pollution analog results in increased histone H3-K4 trimethylation, in A549 Cells (PMID 28357125)
- [Tobacco Smoke Pollution analog results in increased histone H3-K4 trimethylation] which results in increased expression of CYP1A2 mRNA, in Liver, Cell Line, Tumor (PMID 28357125)
- [Tobacco Smoke Pollution analog results in increased histone H3-K4 trimethylation] which results in increased expression of CYP1A2 mRNA, in Lung, Cell Line, Tumor (PMID 28357125)
- [Tobacco Smoke Pollution analog results in increased histone H3-K4 trimethylation] which results in increased expression of CYP1A2 mRNA, in A549 Cells (PMID 28357125)
- Tobacco Smoke Pollution results in increased histone H3-K4 trimethylation, in A549 Cells (PMID 29501574)
- Tobacco Smoke Pollution analog results in increased histone H4-K16 acetylation, in Liver, Cell Line, Tumor (PMID 28357125)
- Tobacco Smoke Pollution analog results in increased histone H4-K16 acetylation, in Lung, Cell Line, Tumor (PMID 28357125)
- Tobacco Smoke Pollution analog results in increased histone H4-K16 acetylation, in A549 Cells (PMID 28357125)
- [Tobacco Smoke Pollution analog results in increased histone H4-K16 acetylation] which results in increased expression of CYP1A2 mRNA, in Liver, Cell Line, Tumor (PMID 28357125)
- [Tobacco Smoke Pollution analog results in increased histone H4-K16 acetylation] which results in increased expression of CYP1A2 mRNA, in Lung, Cell Line, Tumor (PMID 28357125)
- [Tobacco Smoke Pollution analog results in increased histone H4-K16 acetylation] which results in increased expression of CYP1A2 mRNA, in A549 Cells (PMID 28357125)
- Tobacco Smoke Pollution results in decreased histone H4-K20 trimethylation, in A549 Cells (PMID 29501574)
- Tobacco Smoke Pollution results in decreased hypersensitivity (PMID 22616936)
- Tobacco Smoke Pollution results in increased hypersensitivity (PMID 22616936)
- Tobacco Smoke Pollution affects immune response, in Immune System (PMID 22355401)
- Tobacco Smoke Pollution affects inflammatory response, in Leukocytes, Mononuclear (PMID 22363418)
- Tobacco Smoke Pollution affects innate immune response, in Nasal Septum, Epithelial Cells, Cell Line (PMID 24269501)
- Tobacco Smoke Pollution results in increased keratinization, in Mouth Mucosa, Cells, Cultured (PMID 27404394)
- Tobacco Smoke Pollution results in increased keratinization, in Mouth Mucosa (PMID 29505817)
- Tobacco Smoke Pollution results in increased keratinization, in Gingiva, Mucous Membrane (PMID 29505817)
- Tobacco Smoke Pollution affects lactate metabolic process, in Serum (PMID 32811491)
- Tobacco Smoke Pollution promotes the reaction [N-Formylmethionine Leucyl-Phenylalanine results in increased leukocyte chemotaxis], in Neutrophils (PMID 3037731)
- Tobacco Smoke Pollution results in decreased leukocyte homeostasis, in Blood (PMID 29459183)
- Tobacco Smoke Pollution results in increased leukotriene B4 biosynthetic process, in Bronchi, Epithelial Cells (PMID 24188201)
- Tobacco Smoke Pollution results in increased leukotriene B4 biosynthetic process, in Cells, Cultured (PMID 24188201)
- Tobacco Smoke Pollution affects lipid metabolic process, in Mammary Glands, Human (PMID 24901858)
- sulforaphane inhibits the reaction [[Tobacco Smoke Pollution co-treated with Particulate Matter] results in increased lipid oxidation], in Bronchi, Epithelial Cells, Cell Line, Transformed (PMID 32387680)
- sulforaphane inhibits the reaction [[[Tobacco Smoke Pollution co-treated with Particulate Matter] results in increased lipid oxidation] which results in increased abundance of Malondialdehyde], in Bronchi, Epithelial Cells, Cell Line, Transformed (PMID 32387680)
- sulforaphane metabolite inhibits the reaction [[Tobacco Smoke Pollution co-treated with Particulate Matter] results in increased lipid oxidation], in Bronchi, Epithelial Cells, Cell Line, Transformed (PMID 32387680)
- sulforaphane metabolite inhibits the reaction [[[Tobacco Smoke Pollution co-treated with Particulate Matter] results in increased lipid oxidation] which results in increased abundance of Malondialdehyde], in Bronchi, Epithelial Cells, Cell Line, Transformed (PMID 32387680)
- [Tobacco Smoke Pollution co-treated with Particulate Matter] results in increased lipid oxidation, in Bronchi, Epithelial Cells, Cell Line, Transformed (PMID 32387680)
- [[Tobacco Smoke Pollution co-treated with Particulate Matter] results in increased lipid oxidation] which results in increased abundance of Malondialdehyde, in Bronchi, Epithelial Cells, Cell Line, Transformed (PMID 32387680)
- Tobacco Smoke Pollution results in increased lipid oxidation (PMID 25447457)
- Tobacco Smoke Pollution results in increased lipid oxidation, in Erythrocytes (PMID 31525342)
- [Tobacco Smoke Pollution results in increased lipid oxidation] which results in increased abundance of 4-hydroxy-2-nonenal, in Erythrocytes (PMID 31525342)
- [Tobacco Smoke Pollution results in increased lipid oxidation] which results in increased abundance of Malondialdehyde, in Urine (PMID 25447457)
- Ceftaroline inhibits the reaction [Tobacco Smoke Pollution results in increased lipopolysaccharide binding], in Monocytes, Cell Line, Tumor (PMID 28720485)
- Tobacco Smoke Pollution results in increased lipopolysaccharide binding, in Monocytes, Cell Line, Tumor (PMID 28720485)
- Ascorbic Acid inhibits the reaction [Tobacco Smoke Pollution results in increased membrane lipid catabolic process], in Plasma (PMID 7495250)
- Tobacco Smoke Pollution results in increased membrane lipid catabolic process, in Plasma (PMID 7495250)
- [Tobacco Smoke Pollution results in increased abundance of Cotinine] which results in decreased memory (PMID 36513211)
- Tobacco Smoke Pollution affects menopause, in Ovary (PMID 18192675)
- Tobacco Smoke Pollution affects metabolic process, in Leukocytes, Mononuclear (PMID 22363418)
- Tobacco Smoke Pollution results in decreased metal ion homeostasis, in Placenta (PMID 19847775)
- [Tobacco Smoke Pollution results in decreased metal ion homeostasis] which results in increased abundance of Cadmium, in Placenta (PMID 19847775)
- [Tobacco Smoke Pollution results in decreased metal ion homeostasis] which results in increased abundance of Lead, in Placenta (PMID 19847775)
- [Tobacco Smoke Pollution results in decreased metal ion homeostasis] which results in increased abundance of Zinc, in Placenta (PMID 19847775)
- METTL3 protein affects the reaction [[Tobacco Smoke Pollution results in increased mRNA methylation] which results in increased abundance of N-methyladenosine], in Bronchi, Epithelial Cells, Cell Line, Transformed (PMID 33660100)
- Tobacco Smoke Pollution results in decreased mRNA methylation, in Blood (PMID 32791345)
- Tobacco Smoke Pollution results in increased mRNA methylation, in Bronchi, Epithelial Cells, Cell Line, Transformed (PMID 33660100)
- [Tobacco Smoke Pollution results in increased mRNA methylation] which results in increased abundance of N-methyladenosine, in Bronchi, Epithelial Cells, Cell Line, Transformed (PMID 33660100)
- Tobacco Smoke Pollution results in decreased multicellular organismal response to stress, in Saliva (PMID 24999830)
- sulforaphane inhibits the reaction [[Tobacco Smoke Pollution co-treated with Particulate Matter] results in increased NADPH oxidation], in Bronchi, Epithelial Cells, Cell Line, Transformed (PMID 32387680)
- sulforaphane metabolite inhibits the reaction [[Tobacco Smoke Pollution co-treated with Particulate Matter] results in increased NADPH oxidation], in Bronchi, Epithelial Cells, Cell Line, Transformed (PMID 32387680)
- [Tobacco Smoke Pollution co-treated with Particulate Matter] results in increased NADPH oxidation, in Bronchi, Epithelial Cells, Cell Line, Transformed (PMID 32387680)
- Tobacco Smoke Pollution affects negative regulation of angiogenesis, in Aorta, Endothelial Cells, Cells, Cultured (PMID 23454654)
- [Tobacco Smoke Pollution results in increased negative regulation of anti-Mullerian hormone signaling pathway] which results in decreased abundance of Anti-Mullerian Hormone, in Serum (PMID 36049621)
- Tobacco Smoke Pollution results in increased negative regulation of cell growth, in Epithelial Cells (PMID 27690198)
- Tobacco Smoke Pollution affects negative regulation of cell migration, in Aorta, Endothelial Cells, Cells, Cultured (PMID 23454654)
- MECP2 protein inhibits the reaction [Tobacco Smoke Pollution results in increased negative regulation of cell population proliferation], in Bronchi, Epithelial Cells, Cell Line (PMID 32147640)
- MECP2 protein inhibits the reaction [Tobacco Smoke Pollution results in increased negative regulation of cell population proliferation], in Pulmonary Alveoli, Epithelial Cells (PMID 32147640)
- [Particulate Matter results in increased susceptibility to Tobacco Smoke Pollution] which results in increased negative regulation of cell population proliferation, in Bronchi, Epithelial Cells, Cell Line, Transformed (PMID 32387680)
- Tobacco Smoke Pollution promotes the reaction [Particulate Matter results in increased negative regulation of cell population proliferation], in Bronchi, Epithelial Cells, Cell Line, Transformed (PMID 32387680)
- Tobacco Smoke Pollution results in increased negative regulation of cell population proliferation, in Bronchi, Epithelial Cells, Cell Line (PMID 30579903, 32147640)
- Tobacco Smoke Pollution results in increased negative regulation of cell population proliferation, in A549 Cells (PMID 31606474)
- Tobacco Smoke Pollution results in increased negative regulation of cell population proliferation, in Bronchioles, Epithelial Cells (PMID 31606474)
- Tobacco Smoke Pollution results in increased negative regulation of cell population proliferation, in Pulmonary Alveoli, Epithelial Cells (PMID 32147640)
- Tobacco Smoke Pollution results in increased negative regulation of cell population proliferation, in Bronchi, Epithelial Cells, Cell Line, Transformed (PMID 32387680)
- Tobacco Smoke Pollution results in increased negative regulation of cilium movement, in Respiratory Mucosa, Organoids (PMID 35595035)
- Tobacco Smoke Pollution results in increased negative regulation of G2/M transition of mitotic cell cycle, in Bronchi, Epithelial Cells, Cell Line (PMID 30579903)
- Tobacco Smoke Pollution results in increased negative regulation of histone H3-K9 trimethylation, in A549 Cells (PMID 29501574)
- Tobacco Smoke Pollution results in increased negative regulation of lysosome organization, in Bronchi, Epithelial Cells, Cell Line (PMID 30579903)
- Tobacco Smoke Pollution results in increased negative regulation of macrophage fusion, in Placenta, Macrophages, Cells, Cultured (PMID 29673796)
- Tobacco Smoke Pollution results in increased negative regulation of mitochondrial ATP synthesis coupled electron transport, in Bronchi, Epithelial Cells, Cell Line (PMID 29448087)
- [Tobacco Smoke Pollution results in increased negative regulation of mitochondrial ATP synthesis coupled electron transport] which results in decreased abundance of Adenosine Triphosphate, in Bronchi, Epithelial Cells, Cell Line (PMID 29448087)
- sulforaphane inhibits the reaction [[Tobacco Smoke Pollution co-treated with Particulate Matter] results in increased negative regulation of mitochondrial membrane potential], in Bronchi, Epithelial Cells, Cell Line, Transformed (PMID 32387680)
- sulforaphane metabolite inhibits the reaction [[Tobacco Smoke Pollution co-treated with Particulate Matter] results in increased negative regulation of mitochondrial membrane potential], in Bronchi, Epithelial Cells, Cell Line, Transformed (PMID 32387680)
- [Tobacco Smoke Pollution co-treated with Particulate Matter] results in increased negative regulation of mitochondrial membrane potential, in Bronchi, Epithelial Cells, Cell Line, Transformed (PMID 32387680)
- Tobacco Smoke Pollution results in increased negative regulation of mitochondrion organization, in Bronchi, Epithelial Cells, Cell Line (PMID 30579903)
- Tobacco Smoke Pollution results in increased negative regulation of phagocytosis, in Placenta, Macrophages, Cells, Cultured (PMID 29673796)
- Tobacco Smoke Pollution results in increased negative regulation of protein localization to nucleus, in A549 Cells (PMID 33146789)
- [Tobacco Smoke Pollution results in increased negative regulation of protein localization to nucleus] which affects the localization of FOXO1 protein modified form, in A549 Cells (PMID 33146789)
- Tobacco Smoke Pollution results in increased negative regulation of reactive oxygen species biosynthetic process, in Bronchi, Epithelial Cells, Cell Line (PMID 30579903)
- Tobacco Smoke Pollution analog results in increased nitric oxide biosynthetic process, in Dermis, Fibroblasts, Cells, Cultured (PMID 24927667)
- Tobacco Smoke Pollution results in increased nitric-oxide synthase activity, in Granulosa Cells (PMID 36049621)
- Tobacco Smoke Pollution affects oxaloacetate metabolic process, in Lung, Cells, Cultured (PMID 30291989)
- Tobacco Smoke Pollution results in increased plasma membrane organization, in Bronchi, Epithelial Cells, Cell Line (PMID 30579903)
- ACVRL1 mRNA alternative form inhibits the reaction [Tobacco Smoke Pollution results in increased positive regulation of apoptotic process], in A549 Cells (PMID 34524572)
- KLF5 protein inhibits the reaction [MIR145 mRNA inhibits the reaction [Tobacco Smoke Pollution results in increased positive regulation of apoptotic process]], in Bronchi, Epithelial Cells, Cell Line (PMID 30639269)
- MECP2 protein inhibits the reaction [Tobacco Smoke Pollution results in increased positive regulation of apoptotic process], in Bronchi, Epithelial Cells, Cell Line (PMID 32147640)
- MECP2 protein inhibits the reaction [Tobacco Smoke Pollution results in increased positive regulation of apoptotic process], in Pulmonary Alveoli, Epithelial Cells (PMID 32147640)
- MIR145 mRNA inhibits the reaction [Tobacco Smoke Pollution results in increased positive regulation of apoptotic process], in Bronchi, Epithelial Cells, Cell Line (PMID 30639269)
- MIR21 mRNA inhibits the reaction [ACVRL1 mRNA alternative form inhibits the reaction [Tobacco Smoke Pollution results in increased positive regulation of apoptotic process]], in A549 Cells (PMID 34524572)
- [Polyribonucleotides results in decreased expression of MIR21 mRNA] inhibits the reaction [Tobacco Smoke Pollution results in increased positive regulation of apoptotic process], in A549 Cells (PMID 34524572)
- Tobacco Smoke Pollution affects positive regulation of apoptotic process, in Aorta, Endothelial Cells, Cells, Cultured (PMID 23454654)
- Tobacco Smoke Pollution results in increased positive regulation of apoptotic process, in Respiratory Mucosa (PMID 30053496)
- Tobacco Smoke Pollution results in increased positive regulation of apoptotic process, in Bronchi, Epithelial Cells, Cell Line (PMID 30639269, 32147640)
- Tobacco Smoke Pollution results in increased positive regulation of apoptotic process, in Erythrocytes (PMID 31525342)
- Tobacco Smoke Pollution results in increased positive regulation of apoptotic process, in A549 Cells (PMID 31606474, 34524572)
- Tobacco Smoke Pollution results in increased positive regulation of apoptotic process, in Pulmonary Alveoli, Epithelial Cells (PMID 32147640)
- Tobacco Smoke Pollution results in increased positive regulation of autophagosome assembly, in Bronchi, Epithelial Cells, Cell Line (PMID 30579903)
- Tobacco Smoke Pollution results in increased positive regulation of autophagosome assembly, in A549 Cells (PMID 33146789)
- ACVRL1 mRNA alternative form inhibits the reaction [Tobacco Smoke Pollution results in increased positive regulation of autophagy], in A549 Cells (PMID 34524572)
- MIR21 mRNA inhibits the reaction [ACVRL1 mRNA alternative form inhibits the reaction [Tobacco Smoke Pollution results in increased positive regulation of autophagy]], in A549 Cells (PMID 34524572)
- [Polyribonucleotides results in decreased expression of MIR21 mRNA] inhibits the reaction [Tobacco Smoke Pollution results in increased positive regulation of autophagy], in A549 Cells (PMID 34524572)
- Tobacco Smoke Pollution results in increased positive regulation of autophagy, in A549 Cells (PMID 34524572)
- diallyl trisulfide inhibits the reaction [Tobacco Smoke Pollution results in increased positive regulation of canonical Wnt signaling pathway], in Respiratory Mucosa, Cell Line, Transformed, Neoplastic Stem Cells (PMID 29626521)
- Tobacco Smoke Pollution results in increased positive regulation of canonical Wnt signaling pathway, in Respiratory Mucosa, Cell Line, Transformed, Neoplastic Stem Cells (PMID 29626521)
- Tobacco Smoke Pollution results in increased positive regulation of cell death, in Mouth Mucosa, Cells, Cultured (PMID 27404394)
- Tobacco Smoke Pollution results in increased positive regulation of cell death, in Bronchi, Epithelial Cells, Cell Line (PMID 28065790)
- Tobacco Smoke Pollution results in increased positive regulation of cell death, in Mouth Mucosa (PMID 29505817)
- Tobacco Smoke Pollution results in increased positive regulation of cell death, in Gingiva, Mucous Membrane (PMID 29505817)
- Tobacco Smoke Pollution results in increased positive regulation of cell death, in Bronchioles, Epithelium (PMID 29501877)
- Tobacco Smoke Pollution results in increased positive regulation of cell death, in Nasal Cavity, Epithelium (PMID 29501877)
- Tobacco Smoke Pollution results in increased positive regulation of cell death, in Bronchi, Epithelial Cells, Cells, Cultured (PMID 33220401)
- Tobacco Smoke Pollution results in increased positive regulation of cell death, in A549 Cells, THP-1 Cells, Endothelial Cells (PMID 33220401)
- Tobacco Smoke Pollution results in increased positive regulation of cell division, in Esophageal Mucosa, Cell Line (PMID 32739445)
- 4-(5-benzo(1,3)dioxol-5-yl-4-pyridin-2-yl-1H-imidazol-2-yl)benzamide inhibits the reaction [Tobacco Smoke Pollution results in increased positive regulation of cell migration], in Pleura, Epithelial Cells, Cell Line (PMID 30572104)
- fisetin inhibits the reaction [Tobacco Smoke Pollution results in increased positive regulation of cell migration], in Bronchioles, Epithelial Cells (PMID 31606474)
- fisetin inhibits the reaction [Tobacco Smoke Pollution results in increased positive regulation of cell migration], in A549 Cells (PMID 31606474)
- HIF1A protein promotes the reaction [Tobacco Smoke Pollution results in increased positive regulation of cell migration], in Bronchi, Epithelial Cells, Cell Line (PMID 29501572)
- MIR21 mRNA promotes the reaction [HIF1A protein promotes the reaction [Tobacco Smoke Pollution results in increased positive regulation of cell migration]], in Bronchi, Epithelial Cells, Cell Line (PMID 29501572)
- RELA protein promotes the reaction [Tobacco Smoke Pollution results in increased positive regulation of cell migration], in Bronchi, Epithelial Cells, Cell Line (PMID 29501572)
- SB 3CT compound inhibits the reaction [Tobacco Smoke Pollution results in increased positive regulation of cell migration], in Bronchioles, Epithelial Cells (PMID 31606474)
- SB 3CT compound inhibits the reaction [Tobacco Smoke Pollution results in increased positive regulation of cell migration], in A549 Cells (PMID 31606474)
- Tobacco Smoke Pollution results in increased positive regulation of cell migration, in Colon, Cell Line, Tumor (PMID 27087172)
- Tobacco Smoke Pollution results in increased positive regulation of cell migration, in Bronchi, Epithelial Cells, Cell Line (PMID 29501572, 30076938)
- Tobacco Smoke Pollution results in increased positive regulation of cell migration, in Respiratory Mucosa, Cell Line, Transformed, Neoplastic Stem Cells (PMID 29626521)
- Tobacco Smoke Pollution results in increased positive regulation of cell migration, in Pleura, Epithelial Cells, Cell Line (PMID 30572104)
- Tobacco Smoke Pollution results in increased positive regulation of cell migration, in Bronchioles, Epithelial Cells (PMID 31606474)
- Tobacco Smoke Pollution results in increased positive regulation of cell migration, in A549 Cells (PMID 31606474)
- 4-(5-benzo(1,3)dioxol-5-yl-4-pyridin-2-yl-1H-imidazol-2-yl)benzamide inhibits the reaction [Tobacco Smoke Pollution results in increased positive regulation of cell population proliferation], in Pleura, Epithelial Cells, Cell Line (PMID 30572104)
- HIF1A protein promotes the reaction [Tobacco Smoke Pollution results in increased positive regulation of cell population proliferation], in Bronchi, Epithelial Cells, Cell Line (PMID 29501572)
- MIR21 mRNA promotes the reaction [HIF1A protein promotes the reaction [Tobacco Smoke Pollution results in increased positive regulation of cell population proliferation]], in Bronchi, Epithelial Cells, Cell Line (PMID 29501572)
- RELA protein promotes the reaction [Tobacco Smoke Pollution results in increased positive regulation of cell population proliferation], in Bronchi, Epithelial Cells, Cell Line (PMID 29501572)
- Tobacco Smoke Pollution results in decreased positive regulation of cell population proliferation, in Colon, Cell Line, Tumor (PMID 27087172)
- Tobacco Smoke Pollution results in increased positive regulation of cell population proliferation, in Bronchi, Epithelial Cells, Cell Line (PMID 29501572)
- Tobacco Smoke Pollution results in increased positive regulation of cell population proliferation, in Respiratory Mucosa, Cell Line, Transformed, Neoplastic Stem Cells (PMID 29626521)
- Tobacco Smoke Pollution results in increased positive regulation of cell population proliferation, in Pleura, Epithelial Cells, Cell Line (PMID 30572104)
- Tobacco Smoke Pollution affects positive regulation of cellular response to oxidative stress, in Aorta, Endothelial Cells, Cells, Cultured (PMID 23454654)
- Tobacco Smoke Pollution results in increased positive regulation of cilium beat frequency involved in ciliary motility, in Respiratory Mucosa (PMID 30053496)
- 4-(5-benzo(1,3)dioxol-5-yl-4-pyridin-2-yl-1H-imidazol-2-yl)benzamide inhibits the reaction [Tobacco Smoke Pollution results in increased positive regulation of collagen biosynthetic process], in Pleura, Epithelial Cells, Cell Line (PMID 30572104)
- Tobacco Smoke Pollution results in increased positive regulation of collagen biosynthetic process, in Pleura, Epithelial Cells, Cell Line (PMID 30572104)
- Tobacco Smoke Pollution results in decreased positive regulation of cortisol secretion, in Saliva (PMID 24999830)
- [4-(5-benzo(1,3)dioxol-5-yl-4-pyridin-2-yl-1H-imidazol-2-yl)benzamide results in decreased activity of TGFBR1 protein] inhibits the reaction [Tobacco Smoke Pollution affects positive regulation of cytokine production], in Fetus, Lung, Fibroblasts, Cell Line (PMID 23618901)
- SMAD3 protein affects the reaction [Tobacco Smoke Pollution affects positive regulation of cytokine production], in Fetus, Lung, Fibroblasts, Cell Line (PMID 23618901)
- TGFBR1 protein affects the reaction [Tobacco Smoke Pollution affects positive regulation of cytokine production], in Fetus, Lung, Fibroblasts, Cell Line (PMID 23618901)
